Ifrd2: innate immunity interactions
Curated in InnateDB. Organism: Mus musculus.

- Complex of 291 interactors (physical association; G3bp1 rna, Mug1 rna, Sepsecs rna, Kif24 rna, Rtn3 rna, Tmem210 rna, Bpifb5 rna, Bcas1 rna, Mamld1 rna, 4933411K16Rik rna, Mfge8 rna, Tead3 rna, Cope rna, P4htm rna, Dnttip1 rna, Rab11fip2 rna, Dnajc10 rna, Src rna, Fbxo28 rna, Fstl4 rna, Mrpl15 rna, Zc3h10 rna, Mob3b rna, Mt4 rna, Bdkrb1 rna, Hmox1 rna, 6030452D12Rik rna, Ubr3 rna, Ikbke rna, Ctnna1 rna, Dcaf7 rna, Kndc1 rna, Camk1g rna, Dcaf5 rna, Hira rna, Ranbp2 rna, Kpnb1 rna, Mink1 rna, BC025446 rna, 1700019G17Rik rna, Ddx17 rna, Taar9 rna, Pgf rna, Mapk8ip2 rna, Rps2 rna, Slc25a4 rna, Chid1 rna, Slc25a1 rna, Pycrl rna, Tmprss3 rna, Gm6460 rna, Draxin rna, Tnxb rna, Fus rna, Rangap1 rna, Stk17b rna, Gtpbp6 rna, Fgfr4 rna, Miox rna, 2310061C15Rik rna, Tnrc6c rna, Nlrc5 rna, Epn1 rna, Dlst rna, Neu1 rna, Asb13 rna, Rere rna, Luc7l2 rna, Srsf1 rna, Ccnc rna, Ebf4 rna, Chd4 rna, Mknk2 rna, Hadh rna, Scarf2 rna, 2310036O22Rik rna, Acsf2 rna, Cxcr4 rna, Ddi2 rna, Mtch2 rna, Zfp692 rna, Ifngr2 rna, March6 rna, Rundc3a rna, Snhg3 rna, Kpna2 rna, Sox15 rna, BC005537 rna, Hdac10 rna, Pcsk7 rna, Npm3 rna, Pfkl rna, Gabarap rna, Serpina10 rna, Ddx51 rna, Sdk2 rna, Csnk1g2 rna, Pi4ka rna, Rnf115 rna, Sumo3 rna, Gnpat rna, Masp2 rna, Tbrg4 rna, Vamp2 rna, Sdf2l1 rna, Alg9 rna, Cth rna, Parvg rna, Tssk5 rna, Sh3rf1 rna, Zranb2 rna, Sec24c rna, Recql5 rna, Psmd6 rna, Parl rna, Rsl24d1 rna, Rnf5 rna, Mdn1 rna, Rab4b rna, Rexo1 rna, Thumpd3 rna, Atp13a2 rna, Pou2af1 rna, Timm23 rna, Chd3 rna, Tmbim6 rna, Ifrd2 rna, Srsf5 rna, Gnas rna, Smg5 rna, Hnrnpab rna, Mal rna, Pex19 rna, Srpr rna, Rnf4 rna, Olfr1163 rna, Traf2 rna, Bap1 rna, Aspa rna, Shisa5 rna, Acaca rna, Ddx50 rna, Olfr684 rna, Rbx1 rna, Coq6 rna, Dtnb rna, Eif4g1 rna, Morc2a rna, Opn5 rna, Anapc2 rna, Lrrc33 rna, Rabggtb rna, Pdia6 rna, Tcf3 rna, Glt8d1 rna, Wdr61 rna, Inhbb rna, Adnp2 rna, Ilf3 rna, Ubp1 rna, Ranbp3 rna, R3hdm1 rna, Mcm7 rna, Xrn2 rna, Hiat1 rna, Mcm4 rna, Pa2g4 rna, P2rx4 rna, Dand5 rna, Slc29a1 rna, Elovl1 rna, Ccna2 rna, Rbm38 rna, Dtymk rna, Appbp2 rna, ORF61 rna, Mef2d rna, Mkrn1 rna, Tkt rna, Ddx49 rna, Dgkz rna, Amy1 rna, Nat10 rna, Ankzf1 rna, Cabin1 rna, Ptp4a2 rna, Lactb2 rna, Pml rna, Imp3 rna, Polr2d rna, Bst2 rna, Emd rna, 2010204K13Rik rna, D4Wsu53e rna, Lrrc71 rna, Rcl1 rna, Arhgap23 rna, Ahcy rna, Bhlhe40 rna, Cyb5r1 rna, Bag3 rna, Ivns1abp rna, Lphn1 rna, Ak2 rna, Spcs3 rna, Tug1 rna, Nedd8 rna, B4galt1 rna, Pitpnm2 rna, 2410001C21Rik rna, Actc1 rna, Rasal1 rna, Rnf123 rna, TDPOZ1 rna, 1300001I01Rik rna, Xrcc6bp1 rna, Rer1 rna, Cyb5b rna, Pcnp rna, Stmn1 rna, Nup62 rna, Gna11 rna, Ncapd2 rna, Dpp7 rna, Vipas39 rna, Arfgap1 rna, Cd72 rna, Mll2 rna, Klhdc2 rna, Mll3 rna, Rmnd1 rna, 2810008D09Rik rna, Wdr77 rna, Slc35c2 rna, Tlk2 rna, Pdcd6 rna, Irf3 rna, Rgl2 rna, Rrnad1 rna, Clk1 rna, BC005624 rna, Zcchc17 rna, Fermt3 rna, Dync1li1 rna, Ing4 rna, Ace rna, Mettl22 rna, Tef rna, Dnaja3 rna, Pafah1b3 rna, Pdcd11 rna, Atp2a1 rna, Sall1 rna, Ctsa rna, Atg4d rna, Rbm6 rna, Slc25a12 rna, Psmb7 rna, Dctn2 rna, Ino80 rna, Chtop rna, Fbxl3 rna, Bmi1 rna, Csnk1d rna, Arl1 rna, Clcn4-2 rna, Tuba3a rna, Oxct1 rna, Trim25 rna, Tbc1d23 rna, Pnp rna, Mbtd1 rna, Trim11 rna, Akt3 rna, Kif1c rna, Prpsap1 rna, Smap2 rna, Larp1 rna, Olfr456 rna, Supt4h1 rna, Spata2 rna, Uhrf1bp1l rna, Sae1 rna). rna immunoprecipitation, B cell, spleen, PMID 23553835